Exogenous LPS directly leads to an increase in the production of white adhesion molecules and other cytokines such as ICAM-1 and vWF
Neuregulin-1: An underlying protective force of cardiac dysfunction in sepsis. Wen Kang, et al. Mol Med Rep. 2020 Jun;21(6):2311-2320. PMC7185085, F1

Exogenous LPS directly leads to an increase in the production of white adhesion molecules and other cytokines such as ICAM-1 and vWF. In addition, LPS activates MAPK, PI3K/Akt and other downstream signaling pathways, producing IL-6, IL-1β, TNF-α and other inflammatory factors, and excessive oxidative stress leads to a significant amount of NO production. Activation of the RhoA/ROCK signaling pathway produces the same effect. Conversely, NRG-1/ErbBs may attenuate or inhibit these processes. It serves a protective role in myocardial cell structure, inhibits apoptosis and oxidative stress and decreases inflammation. LPS, lipopolysaccharide; ICAM-1, intercellular adhesion molecule 1; vWF, von Willebrand factor; MAPK, mitogen-activated protein kinase; IL, interleukin; TNF-α, tumor necrosis factor; NO, nitric oxide; NRG-1, neuregulin-1; rhNRG-1, recombinant human NRG-1; ROS, reactive oxygen species; TLR4, toll-like receptor 4; rhNRG-1, recombinant human NRG-1; RhoA/ROCK, transforming protein Rho/Rho-associated protein kinase.

Text mining of the figure suggests these Homo sapiens genes: TLR4, RHOA, ICAM1, VWF, IL1B, ERBB2, ERBB4
